A KEGG ortholog group

[Functional classification]
- KEGG Orthology (KO) > Brite Hierarchies > Protein families: metabolism > Peptidases and inhibitors
- Enzymes > 3. Hydrolases > 3.4  Acting on peptide bonds (peptidases) > 3.4.24  Metalloendopeptidases > 3.4.24.61  this ortholog
- Peptidases and inhibitors > Metallo peptidases > Family M16: pitrilysin family

Name of this ortholog: nardilysin
KEGG ortholog K01411
Symbol: NRD1
EC: 3.4.24.61

[Genes in model organisms]
- Homo sapiens (human): NRDC
- Mus musculus (house mouse): Nrdc
- Drosophila melanogaster (fruit fly): Nrd1
- Arabidopsis thaliana (thale cress): AT1G06900
- Rattus norvegicus (rat): Nrdc
- Danio rerio (zebrafish): nrd1b, nrd1a
- Oryza sativa japonica (Japanese rice): 4332762

[References]
- Kanda K et al. Nardilysin and ADAM proteases promote gastric cancer cell growth by activating intrinsic cytokine signalling via enhanced ectodomain shedding of TNF-alpha. EMBO Mol Med 4:396-411 (2012) doi:10.1002/emmm.201200216
